# L-alanine:(5-formylfuran-3-yl)methyl-phosphate aminotransferase
KEGG reaction R11038

Equation
(5-Formylfuran-3-yl)methyl phosphate + L-Alanine <=> [5-(Aminomethyl)furan-3-yl]methyl phosphate + Pyruvate

Compounds
Pyruvate (C00022, C3H4O3)
L-Alanine (C00041, C3H7NO2)
(5-Formylfuran-3-yl)methyl phosphate (C20954, C6H7O6P)
[5-(Aminomethyl)furan-3-yl]methyl phosphate (C21068, C6H10NO5P)

Substrate-product pairs
Pyruvate / L-Alanine (RC00008)
(5-Formylfuran-3-yl)methyl phosphate / [5-(Aminomethyl)furan-3-yl]methyl phosphate (RC00048)

Pathways
Methane metabolism (map00680)
Metabolic pathways (map01100)
Biosynthesis of cofactors (map01240)

Modules
Methanofuran biosynthesis (M00935)

Enzymes
(5-formylfuran-3-yl)methyl phosphate transaminase (EC 2.6.1.108)

Orthologs
(5-formylfuran-3-yl)methyl phosphate transaminase (mfnC, K19793)

Comment
(5-formylfuran-3-yl)methyl phosphate transaminase

Cross-references
RHEA: 43567
